Level of organisation: Cellular
Cell type: hepatocyte
Component: object cholesterol (CHEBI:16113), action abnormal
Upstream events: Up Regulation, Unsaturated fatty acid; Activation, 3-hydroxy-3-methylglutaryl-CoA reductase gene
Downstream events: Hepatotoxicity

Name: Perturbation of cholesterol
Key event 1289, AOP-Wiki

Part of:
- Perturbation of cholesterol and glutathione homeostasis leading to hepatotoxicity: Integrated multi-OMICS approach for building AOP (AOP 209, as key event)